# Valine degradation
KEGG network element N00852, Homo sapiens
Type: Reference

## Definition
IB-CoA -- (ACADS,ACAD8,ACADM) >> (ECHS1,HADHA) >> HIBCH >> HIBADH >> ALDH6A1 -> Propanoyl-CoA

## Steps
1. IB-CoA (2-Methylpropanoyl-CoA) is converted or moved to Propanoyl-CoA by (ACADS,ACAD8,ACADM), then (ECHS1,HADHA), then HIBCH, then HIBADH, then ALDH6A1.

## Metabolites
- Isobutyryl-CoA (C00630)
- Propanoyl-CoA (C00100)

## Genes
- ACADS; acyl-CoA dehydrogenase short chain (GeneID 35)
- ACAD8; acyl-CoA dehydrogenase family member 8 (GeneID 27034)
- ACADM; acyl-CoA dehydrogenase medium chain (GeneID 34)
- ECHS1; enoyl-CoA hydratase, short chain 1 (GeneID 1892)
- HADHA; hydroxyacyl-CoA dehydrogenase trifunctional multienzyme complex subunit alpha (GeneID 3030)
- HIBCH; 3-hydroxyisobutyryl-CoA hydrolase (GeneID 26275)
- HIBADH; 3-hydroxyisobutyrate dehydrogenase (GeneID 11112)
- ALDH6A1; aldehyde dehydrogenase 6 family member A1 (GeneID 4329)

## Network maps
- Valine, leucine and isoleucine degradation (nt06024)

## Pathways
- Valine, leucine and isoleucine degradation (hsa00280)
